Data on one enzyme class from the literature (BRENDA)

Chauleau, M.; Jacewicz, A.; Shuman, S. DNA3pp5G de-capping activity of aprataxin: effect of cap nucleoside analogs and structural basis for guanosine recognition (2015), Nucleic Acids Res., 43, 6075-6083.
Organisms: Schizosaccharomyces pombe, Schizosaccharomyces pombe ATCC 24843
Substrates and products: aprataxin is a DNA 3'-de-capping enzyme, converting DNAppG to DNA3'p and GMP. Aprataxin hydrolyzes inosine and 6-O-methylguanosine caps, but not adeoxyguanosine cap. The enzyme also possesses the activity of EC 3.1.11.7, adenosine-5'-diphospho-5'-[DNA] diphosphatase, and EC 3.1.11.8, guanosine-5'-diphospho-5'-[DNA] diphosphatase [Schizosaccharomyces pombe, Schizosaccharomyces pombe ATCC 24843]; [DNA]-3'-diphospho-5'-(6-O-methylguanosine) + H2O -> [DNA]-3'-phosphate + 6-O-methyl-GMP [Schizosaccharomyces pombe, Schizosaccharomyces pombe ATCC 24843]; [DNA]-3'-diphospho-5'-guanosine + H2O -> [DNA]-3'-phosphate + GMP [Schizosaccharomyces pombe, Schizosaccharomyces pombe ATCC 24843]; [DNA]-3'-diphospho-5'-inosine + H2O -> [DNA]-3'-phosphate + IMP [Schizosaccharomyces pombe]
Variants: D63A (mutation impairs DNAppG decapping) [Schizosaccharomyces pombe]; His147A (mutation abolishes DNAppG decapping activity) [Schizosaccharomyces pombe]; His149A (mutation abolishes DNAppG decapping activity) [Schizosaccharomyces pombe]
Crystal structure: crystal structure in complex with GMP, to 1.5 A resolution. GMP binds at the same position and in the same anti nucleoside conformation as AMP, and aprataxin makes more extensive nucleobase contacts with guanine than with adenine, via a hydrogen bonding network to the guanine O6, N1, N2 base edge [Schizosaccharomyces pombe]

Raponi, M.; Lancet, J.E.; Fan, H.; Dossey, L.; Lee, G.; Gojo, I.; Feldman, E.J.; Gotlib, J.; Morris, L.E.; Greenberg, P.L.; Wright, J.J.; Harousseau, J.L.; Loewenberg, B.; Stone, R.M.; De Porre, P.; Wang, Y.; Karp, J.E. A 2-gene classifier for predicting response to the farnesyltransferase inhibitor tipifarnib in acute myeloid leukemia (2008), Blood, 111, 2589-2596 .
Organisms: Homo sapiens
Source tissue: bone marrow
Application: medicine in bone marrow of patients from a phase 2 study of the farnesyltransferase inhibitor tipifarnib in older adults with previously untreated acute myeloid leukemia, te RASGRP1/APTX gene expression ratio predicts response to tipifarnib with the greatest accuracy. RASGRP1 is a guanine nucleotide exchange factor that activates RAS, while APTX (aprataxin) is involved in DNA excision repair

Tumbale, P.; Jurkiw, T.; Schellenberg, M.; Riccio, A.; O'Brien, P.; Williams, R. Two-tiered enforcement of high-fidelity DNA ligation (2019), Nat. Commun., 10, 5431 .
Organisms: Homo sapiens
Function: physiological function APTX suppresses DNA-ligase 11-catalyzed ligation of 8oxoG-containing DNA. In presence of APTX, the catalytic commitment of DNA ligase 1 to erroneous ligation is reduced by 70 and 90%, respectively, for the 8oxoG:A and 8oxoG:C substrates
Variants: H260N catalytically inactive

Sykora, P.; Croteau, D.L.; Bohr, V.A.; Wilson, D.M. Aprataxin localizes to mitochondria and preserves mitochondrial function (2011), Proc. Natl. Acad. Sci. USA, 108, 7437-7442 .
Organisms: Homo sapiens
Function: physiological function depletion of aprataxin in human SHSY5Y neuroblastoma cells and primary skeletal muscle myoblasts results in mitochondrial dysfunction, revealed by reduced citrate synthase activity and mtDNA copy number. mtDNA, not nuclear DNA, has higher levels of background DNA damage on aprataxin knockdown
Localisation: mitochondrion isoforms carrying a 42-nt N-terminal mitochondrial targeting sequence are localized to mitochondria
Source tissue: brain; cerebellum; myoblast primary skeletal muscle myoblast; SH-SY5Y cell
Subunits: x * 40000, SDS-PAGE

Das, U.; Chauleau, M.; Ordonez, H.; Shuman, S. Impact of DNA3pp5G capping on repair reactions at DNA 3 ends (2014), Proc. Natl. Acad. Sci. USA, 111, 11317-11322 .
Organisms: Schizosaccharomyces pombe, Schizosaccharomyces pombe 972
Natural substrates and products: [DNA]-3'-diphospho-5'-guanosine + H2O -> [DNA]-3'-phosphate + GMP [Schizosaccharomyces pombe, Schizosaccharomyces pombe 972]
Function: physiological function (aprataxin is highly effective as a DNA 3' decapping enzyme, converting DNAppG to DNA3'p and GMP. The biochemical impact of DNA capping is to prevent resection and healing of a 3'-PO4 end, while permitting DNA synthesis, at the price of embedding a ribonucleotide and a diphosphate linkage in the repaired strand) [Schizosaccharomyces pombe]
Cloning: expression in Escherichia coli [Schizosaccharomyces pombe]

Enzyme: EC 3.6.1.72: DNA-3'-diphospho-5'-guanosine diphosphatase.
Chauleau 2015, Protein: hnt3 (O74859) [Schizosaccharomyces pombe, Schizosaccharomyces pombe ATCC 24843]
Chauleau 2015, Names used: aprataxin [Schizosaccharomyces pombe]; HNT3 [Schizosaccharomyces pombe]
Raponi 2008, Protein: APTX (Q7Z2E3)
Raponi 2008, Names used: aprataxin; APTX
Sykora 2011, Protein: APTX (Q7Z2E3)
Das 2014, Protein: hnt3 (O74859) [Schizosaccharomyces pombe, Schizosaccharomyces pombe 972]